One subsystem of Ankrah2021 - Genome scale metabolic model of Drosophila gut microbe Acetobacter pomorum (BioModels MODEL2002040003), a genome-scale metabolic model of Acetobacter pomorum: 3 reactions and 4 genes.

1. Deoxyguanylate kinase (dGMP:ATP), EC 2.7.4.8
   ATP + dGMP ⇌ ADP + dGDP  (cytoplasm)
   Genes: ApDm4_2630 or ApDm4_2630

2. Ribonucleoside-diphosphate reductase (ADP), EC 1.17.4.1
   ADP + Reduced thioredoxin → dADP + H2O + Oxidized thioredoxin  (cytoplasm)
   Genes: ApDm4_0761 or ApDm4_0762

3. Nucleoside-diphosphate kinase (ATP:dADP), EC 2.7.4.6
   ATP + dADP ⇌ ADP + dATP  (cytoplasm)
   Genes: ApDm4_1049

Genes: ApDm4_2630, ApDm4_0761, ApDm4_0762, ApDm4_1049

Subsystem: Purine metabolism (Adenosine deoxyribonucleotides de novo biosynthesis)